pathway: Metabolism of Aromatic Compounds

ModelSEED model template for Gram-positive bacteria, version 7. Each reaction is followed by the functional roles that bring it into a model.

Muconolactone <=> H+ + cis,cis-Muconate (rxn02782; conditional)
  requires: Muconate cycloisomerase (EC 5.5.1.1)
Muconolactone <=> 3-oxoadipate-enol-lactone (rxn02971; conditional)
  requires: Muconolactone isomerase (EC 5.3.3.4)